palmatine biosynthesis

Source: MetaCyc pathway diagram

Identifier: PWY-5470

Processes:
1. SAM + (S)-tetrahydrocolumbamine => (S)-tetrahydropalmatine + H+ + SAH
   catalysed by: (S)-scoulerine 9-O-methyltransferase; columbamine O-methyltransferase
2. 2 O2 + H+ + (S)-tetrahydropalmatine => 2 hydrogen peroxide + palmatine
   catalysed by: STOX
3. (S)-tetrahydrocolumbamine + H+ + 2 O2 => columbamine + 2 hydrogen peroxide
   catalysed by: STOX
4. SAM + columbamine => SAH + palmatine + H+
   catalysed by: columbamine O-methyltransferase; columbamine O-methyltransferase [vacuole] (inhibited by SAH [vacuole])
